MCH4 (SGD:S000005479)
GO-CAM causal activity model. Organism: Saccharomyces cerevisiae S288C.

Annotated activities:
- MCH4 has no recorded molecular function [no data found: GO_REF:0000015]
- MCH4 has no recorded biological process [no data found: GO_REF:0000015]
Other statements:
- MCH4 (located in cell periphery) [high throughput direct assay: PMID 26928762]
- MCH4 (located in fungal-type vacuole membrane) [direct assay: PMID 11536335]